Pathway figure: What’s the buzz about hydroxynorketamine? Is it the history, the story, the debate, or the promise?!
Paper: What’s the buzz about hydroxynorketamine? Is it the history, the story, the debate, or the promise?!. Chadi G. Abdallah. Biol Psychiatry. ;81(8):e61-e63. PMC5484143, F1

Caption: It is believed that the rapid increase of synaptogenesis, by modulating prefrontal and hippocampal glutamatergic synapses, is a convergent mechanistic pathway underlying the beneficial behavioral effects of RAADs. Ketamine and scopolamine have been shown to precipitate glutamate neurotransmission surge by blocking interneuronal N-methyl-D-aspartate (NMDA) or muscarinic acetylcholine (mACh) receptors, respectively, leading to inhibition of GABAergic input on glutamatergic neurons. This glutamate surge stimulates α-amino-3-hydroxy-5-methyl-4-isoxazolepropionic acid (AMPA) receptors and activity dependent release of brain derived neurotrophic factor (BDNF), which in turn stimulates mammalian target of rapamycin complex 1 (mTORC1) signaling and increases translation of synaptic proteins. LY341495 induces a glutamate neurotransmission surge presumably by blocking presynaptic metabotropic glutamate receptors (mGluR2/3). Rapastinel is believed to increase postsynaptic glutamate neurotransmission by exerting partial agonist properties on intrasynaptic NMDA receptors. Ketamine, traxoprodil, and Ro25-6981 were proposed to increase synaptogenesis by blocking NR2B-containing NMDA receptors activated by ambient glutamate. (2S,6S;2R,6R)-Hydroxynorketamine [a.k.a., Z-6-HNK] has been shown to increase glutamate transmission and elongation eukaryotic factor 2 (eEF2), however, the underlying pathways leading to these changes are not fully known. Alpha 7 nicotinic ACh (α7-nACh) receptors induce presynaptic glutamate release as well as increase ambient extrasynaptic glutamate by activating astrocytic glutamate release. Considering preliminary evidence of α7-nACh inhibition by (2S,6S;2R,6R)-HNK, future studies should examine whether the (2S,6S;2R,6R)-HNK induced increase in eEF2 is related to its effects on astrocytic α-7-nicotinic-ACh receptors.
